Relations of Homo sapiens STK11IP in Comparative Toxicogenomics Database, through Pathway Commons

STK11IP is affected by 5-aza-2'-deoxycytidine [PMID 23300844]; FR900359 [PMID 37730182]; N(alpha)-methyl-L-tryptophan [PMID 31054353]; acrolein [PMID 32699268]; aflatoxin B1 [PMID 30157460]; alpha-pinene [PMID 32699268]; caffeine [PMID 35688186]; carcinogenic agent [PMID 22269147]; cisplatin [PMID 23300844, 27392435]; coumarin [PMID 35688186]; doxorubicin [PMID 29803840]; methyl methanesulfonate [PMID 23649840]; ozone [PMID 32699268]; valproic acid [PMID 29154799]; volatile organic compound [PMID 32699268].